Reaction: (3R,5S)-1-pyrroline-3-hydroxy-5-carboxylate (MNXM1372469) + NADPH (MNXM738702) = NADP(+) (MNXM5) + 4-hydroxyproline (MNXM736066)
Not balanced or not checked.
Compounds:
- (3R,5S)-1-pyrroline-3-hydroxy-5-carboxylate (MNXM1372469; chebi:62612), C5H6NO3, charge -1, SMILES O=C([O-])[C@@H]1C[C@@H](O)C=N1
- NADPH (MNXM738702; chebi:57783), C21H26N7O17P3, charge -4, SMILES NC(=O)C1=CN([C@@H]2O[C@H](COP(=O)([O-])OP(=O)([O-])OC[C@H]3O[C@@H](N4C=NC5=C4N=CN=C5N)[C@H](OP(=O)([O-])[O-])[C@@H]3O)[C@@H](O)[C@H]2O)C=CC1
- NADP(+) (MNXM5; chebi:58349), C21H25N7O17P3, charge -3, SMILES NC(=O)C1=CC=C[N+]([C@@H]2O[C@H](COP(=O)([O-])OP(=O)([O-])OC[C@H]3O[C@@H](N4C=NC5=C4N=CN=C5N)[C@H](OP(=O)([O-])[O-])[C@@H]3O)[C@@H](O)[C@H]2O)=C1
- 4-hydroxyproline (MNXM736066; seedM:cpd29317)

The same reaction in each source database:
- ModelSEED: NADPH + 2 H+ + 3-Hydroxy-L-1-pyrroline-5-carboxylate = NADP + 4-hydroxyproline

Names: trans-4-Hydroxy-L-proline:NADP+ 5-oxidoreductase; rxn755_c; pyrroline-5-carboxylate reductase
EC numbers: 1.5.1.2 (pyrroline-5-carboxylate reductase)
Source identifiers: ModelSEED rxn32054
MetaNetX MNXR180090
